Organism: Homo sapiens
Source: HGNC, mainclass

Members (17):
- PEX1, PEX10, PEX11A, PEX11B, PEX11G, PEX12, PEX13, PEX14, PEX16, PEX19, PEX2, PEX26, PEX3, PEX39, PEX5, PEX6, PEX7

Category: Peroxins